Sinapaldehyde (cpd03333) in ModelSEED biochemistry

formula C11H12O4, charge 0, mass 208.0; SMILES COc1cc(/C=C/C=O)cc(OC)c1O; InChIKey CDICDSOGTRCHMG-ONEGZZNKSA-N

Synonyms: (2E)-3-(4-hydroxy-3,5-dimethoxyphenyl)acrylaldehyde; (2E)-3-(4-hydroxy-3,5-dimethoxyphenyl)prop-2-enal; (E)-3-(4-hydroxy-3,5-dimethoxyphenyl)-2-propenal; (E)-sinapaldehyde; (E)-sinapoaldehyde; (E)-sinapoyl aldehyde; Sinapoyl aldehyde; sinapinaldehyde

KEGG C05610; MetaCyc SINAPALDEHYDE; ChEBI 27949

Formed in:
- NADPH + H+ + Sinapoyl-CoA <=> NADP + CoA + Sinapaldehyde (rxn01589, EC 1.2.1.44)
- S-Adenosyl-L-methionine + 5-Hydroxyconiferaldehyde <=> S-Adenosyl-homocysteine + H+ + Sinapaldehyde (rxn04430, EC 2.1.1.68)
- Sinapaldehyde [inside] <=> Sinapaldehyde [outside] (rxn33809)
Consumed in:
- NADPH + H+ + Sinapaldehyde <=> NADP + Sinapyl alcohol (rxn02758, EC 1.1.1.195)
- H2O + NAD + Sinapaldehyde => NADH + 2 H+ + Sinapate (rxn05142, EC 1.2.1.68)
- H2O + NADP + Sinapaldehyde => NADPH + 2 H+ + Sinapate (rxn05143, EC 1.2.1.68)
- Sinapaldehyde + UDP-GLUCOSE => UDP + H+ + sinapaldehyde glucoside (rxn25440, EC 2.4.1.-)
- UDP-glucose + Sinapaldehyde => UDP + H+ + sinapaldehyde glucoside (rxn25441, EC 2.4.1.-)
- NADP + Sinapaldehyde => NADPH + Sinapate (rxn30939)